Regulon: PyrR regulon
Organism: Clostridium cellulolyticum H10
Source: RegPrecise 3
Regulator type: RNA regulatory element
Size: 9 genes in 2 operons
Method: comparative genomics reconstruction; positions are relative to the first gene's start codon
Biological process: Pyrimidine metabolism
Effector: PyrR
Regulator family: RF00515
Regulog: PyrR - Clostridiaceae

Regulated operons:
Operon pyrR-pyrB-pyrC-pyrF-carA-carB-pyrK-pyrD
  Element: TTACCTTTAAATTAG... at -200 (score 45.5)
  pyrR (Ccel_0611): Uracil phosphoribosyltransferase (EC 2.4.2.9) / Pyrimidine operon regulatory protein PyrR
  pyrB (Ccel_0612): Aspartate carbamoyltransferase (EC 2.1.3.2)
  pyrC (Ccel_0613): Dihydroorotase (EC 3.5.2.3)
  pyrF (Ccel_0614): Orotidine 5'-phosphate decarboxylase (EC 4.1.1.23)
  carA (Ccel_0615): Carbamoyl-phosphate synthase small chain (EC 6.3.5.5)
  carB (Ccel_0616): Carbamoyl-phosphate synthase large chain (EC 6.3.5.5)
  pyrK (Ccel_0617): Dihydroorotate dehydrogenase electron transfer subunit (EC 1.3.3.1)
  pyrD (Ccel_0618): Dihydroorotate dehydrogenase, catalytic subunit (EC 1.3.3.1)
Operon pyrP
  Element: AAACTTTTAAATTAG... at -202 (score 59.6)
  pyrP (Ccel_0485): Uracil permease
